ACVR1: innate immunity interactions
Curated in InnateDB. Organism: Homo sapiens.

ACVR1 interacts with SQSTM1 (physical association). luminescence based mammalian interactome mapping, kidney cell line, PMID 15761153; coimmunoprecipitation, PMID 15761153